Relations of Homo sapiens MTHFD2P7 in Comparative Toxicogenomics Database, through Pathway Commons

MTHFD2P7 is affected by 17beta-estradiol [PMID 36828454]; bisphenol A [PMID 36828454]; zearalenone [PMID 36828454].